Reaction: cis-1,2-Dihydroxy-1,2-dihydro-8-carboxynaphthalene <-> 1,2-Dihydroxy-8-carboxynaphthalene (SABIO-RK)